MNXR111342: R07749

Reaction: (+)-maackiain = (+)-6a-hydroxymaackiain
Not balanced or not checked.
Compounds:
- (+)-maackiain (MNXM4889; chebi:73030), C16H12O5, charge 0, SMILES OC1=CC2=C(C=C1)[C@H]1OC3=CC4=C(C=C3[C@H]1CO2)OCO4
- (+)-6a-hydroxymaackiain (MNXM97173; chebi:43129), C16H12O6, charge 0, SMILES OC1=CC2=C(C=C1)[C@H]1OC3=C(C=C4OCOC4=C3)[C@@]1(O)CO2

The same reaction in each source database:
- KEGG R07749: (+)-Maackiain <=> (+)-6a-Hydroxymaackiain
- ModelSEED rxn07563 (R07749): (+)-Maackiain = (+)-6a-Hydroxymaackiain
